Cx40.1
Class: ion channel
Family: Connexins and Pannexins
Genes: human GJD4; mouse Gjd4; rat Gjd4

Ligands:
- Endogenous: Ca2+ (inhibitor, non-selective; human; blocked by raising external Ca2+)
- Approved drug: flufenamic acid (inhibitor, non-selective; human)
- carbenoxolone (inhibitor, non-selective; human)
- octanol (inhibitor, non-selective; human)